# Indole-5,6-quinone
KEGG compound C05579

## Properties
  Formula: C8H5NO2
  Exact mass: 147.0320
  Mol weight: 147.13

## Reactions
  2 5,6-Dihydroxyindole + Oxygen <=> 2 Indole-5,6-quinone + 2 H2O (R04884, EC 1.14.18.1)
  Indole-5,6-quinone + Oxygen <=> Eumelanin + H2O (R04886)

## Pathways
  Tyrosine metabolism (map00350)
  Metabolic pathways (map01100)

## Cross-references
  PubChem: 7905
  NIKKAJI: J434.157K
